EC 3.4.23.23: Mucorpepsin (BRENDA) (part 1 of 2)
Reaction: Hydrolysis of proteins, favouring hydrophobic residues at P1 and P1'. Clots milk. Does not accept Lys at P1, and hence does not activate trypsinogen
Class: Mucorpepsin

Morihara, K.; Oka, T. Comparative specificity of microbial acid proteinases for synthetic peptides. 3. Relationship with their trypsinogen activating ability (1973), Arch. Biochem. Biophys., 157, 561-572.
Organisms: Rhizomucor miehei
Substrates and products: specificity against aromatic bulky or hydrophobic amino acid residues at both sides of the splitting point; no activation of trypsinogen; Peptides + H2O -> Hydrolyzed peptides

Takahashi, K.; Chang, W.J. The structure and function of acid proteases. V. Comparative studies on the specific inhibition of acid proteases by diazoacetyl-DL-norleucine methyl ester, 1,2-epoxy-3-(p-nitrophenoxy) propane and pepstatin (1976), J. Biochem., 80, 497-506.
Organisms: Rhizomucor pusillus
Inhibitors (-): 1,2-epoxy-3-(4-nitrophenoxy)propane; Diazoacetyl-DL-norleucine methyl ester; pepstatin

Dunn, B.M.; Jimenez, M.; Parten, B.F.; Valler, M.J.; Rolph, C.E.; Kay, J. A systematic series of synthetic chromophoric substrates for aspartic proteinases (1986), Biochem. J., 237, 899-906.
Organisms: Rhizomucor miehei, Rhizomucor pusillus
Substrates and products: Peptides + H2O -> Hydrolyzed peptides [Rhizomucor miehei, Rhizomucor pusillus]; Pro-Thr-Glu-Phe-(4-nitro)Phe-Arg-Leu + H2O -> ? [Rhizomucor miehei, Rhizomucor pusillus]
KM: 0.06 mM for Pro-Thr-Glu-Phe-(4-nitro)Phe-Arg-Leu (Mucor miehei) [Rhizomucor miehei]; 0.1 mM for Pro-Thr-Glu-Phe-(4-nitro)Phe-Arg-Leu (Mucor miehei) [Rhizomucor miehei]
kcat: 5 s-1 for Pro-Thr-Glu-Phe-(4-nitro)Phe-Arg-Leu (Mucor miehei) [Rhizomucor miehei]; 16 s-1 for Pro-Thr-Glu-Phe-(4-nitro)Phe-Arg-Leu (Mucor miehei) [Rhizomucor miehei]

Rickert, W.S.; Elliott, J.R. Acid proteases from species of Mucor: molecular weight on Mucor miehei protease from amino acid analysis data (1973), Can. J. Biochem., 51, 1638-1646.
Organisms: Rhizomucor miehei
Post-translational modification: glycoprotein
Molecular weight: 41800 Da (Mucor miehei, amino acid analysis)

Ottesen, M.; Rickert, W. The isolation and partial characterization of an acid protease produced by Mucor miehei (1970), C. R. Trav. Lab. Carlsberg, 37, 301-325.
Organisms: Rhizomucor miehei
Molecular weight: 38000 Da (Mucor miehei)
pH stability: 3-6 (stable)

Drohse, H.B.; Foltmann, B. Specificity of milk-clotting enzymes towards bovine kappa-casein (1989), Biochim. Biophys. Acta, 995, 221-224.
Organisms: Rhizomucor miehei
Substrates and products: Kappa-casein + H2O -> Hydrolyzed kappa-casein; Proteins + H2O -> Hydrolyzed proteins (involving aromatic residues)

Yamashita, T.; Tonouchi, N.; Uozomi, T.; Beppu, T. Secretion of Mucor rennin, a fungal aspartic protease of Mucor pusillus, by recombinant yeast cells (1987), Mol. Gen. Genet., 210, 462-467.
Organisms: Rhizomucor pusillus
Protein: gene expressed in Saccharomyces cerevisiae
Substrates and products: milk clotting activity
Post-translational modification: glycoprotein
Cloning: Mucor pusillus gene expressed in Saccharomyces cerevisiae

Murata, K.; Kusakabe, I.; Kobayashi, H.; Akaike, M.; Park, Y.W.; Murakami, K. Studies on the coagulation of soy milk protein by commercial proteinases (1987), Agric. Biol. Chem., 51, 385-389.
Organisms: Rhizomucor miehei
Substrates and products: milk clotting activity
Source tissue: commercial preparation

Gray, G.L.; Hayenga, K.; Cullen, D.; Wilson, L.J.; Norton, S. Primary structure of Mucor miehei aspartyl protease: evidence for a zymogen intermediate (1986), Gene, 48, 41-53.
Organisms: Rhizomucor miehei
Cloning: in Escherichia coli

Tonouchi, N.; Shoun, H.; Uozumi, T.; Beppu, T. Cloning and sequencing of a gene for Mucor rennin, an aspartate protease from Mucor pusillus (1986), Nucleic Acids Res., 14, 7557-7568.
Organisms: Rhizomucor pusillus, Escherichia coli
Organism: gene cloned in [Escherichia coli]

Khan, M.R.; Blain, J.A.; Patterson, J.D.E. Partial purification of Mucor pusillus intracellular proteases (1983), Appl. Environ. Microbiol., 45, 94-96.
Organisms: Rhizomucor pusillus
Localisation: intracellular
Source tissue: mycelium
pH optimum: 3.5-3.6 (acid protease D); 3.7-3.8 (acid protease C)
Temperature optimum: 40 °C (acid protease D); 45 °C (acid protease C)
pH stability: 3-7 (acid protease C, highest stability at pH 4.0); 4-8 (acid protease D, highest stability at pH 5.0)
Thermal stability: 40 °C (stable up to, acid protease D); 45 °C (stable up to, acid protease C)

Ethoh, Y.; Shoun, H.; Arima, K.; Beppu, T. Photo-oxidation of a histidyl residue of milk-clotting acid protease, Mucor rennin (1982), J. Biochem., 91, 747-753.
Organisms: Rhizomucor pusillus
Substrates and products: milk clotting activity
Oxidation stability: photooxidation, mediated by methylene blue, inactivates

Fraile, E.R.; Muse, J.O.; Bernadinelli, S.E. Milk-clotting enzyme from Mucor bacilliformis (1981), Eur. J. Appl. Microbiol. Biotechnol., 13, 191-193.
Organisms: Mucor bacilliformis
pH optimum: 4 (hemoglobin)
Thermal stability: 55 °C (90% loss of activity after 10 min)

Martin, P.; Raymond, M.N.; Bricas, E.; Dumas, B.R. Kinetic studies on the action of Mucor pusillus, Mucor miehei acid proteases and chymosins A and B on a synthetic chromophoric hexapeptide (1980), Biochim. Biophys. Acta, 612, 410-420.
Organisms: Rhizomucor miehei, Rhizomucor pusillus
Substrates and products: Kappa-casein + H2O -> Hydrolyzed kappa-casein [Rhizomucor miehei, Rhizomucor pusillus]; milk clotting activity [Rhizomucor miehei, Rhizomucor pusillus]; Peptides + H2O -> Hydrolyzed peptides [Rhizomucor miehei, Rhizomucor pusillus]; Proteins + H2O -> Hydrolyzed proteins (involving aromatic residues) [Rhizomucor miehei, Rhizomucor pusillus]
pH optimum: 4.7 [Rhizomucor miehei, Rhizomucor pusillus]
Temperature optimum: 49-55 °C (Mucor pusillus) [Rhizomucor pusillus]; 63 °C (above, Mucor miehei) [Rhizomucor miehei]

Belyauskaite, I.P.; Palubinskas, V.J.; Achenko, O.E.; Vesa, V.S.; Glemzha, A.A. Purification and some properties of the extracellular acid proteases from Mucor renninus (1980), Enzyme Microb. Technol., 2, 37-44.
Organisms: Mucor renninus
Protein: similar enzyme
Post-translational modification: glycoprotein (similar enzyme from Mucor renninus)
Molecular weight: 35000 Da (Mucor renninus, similar enzyme, gel filtration)

Khan, M.R.; Blain, J.A.; Patterson, J.D.E. Extracellular proteases of Mucor pusillus (1979), Appl. Environ. Microbiol., 37, 719-724.
Organisms: Rhizomucor pusillus
Localisation: extracellular
pH optimum: 3.8
Temperature optimum: 50 °C
Thermal stability: 55 °C (20% loss of activity after 15 min)

Etoh, Y.; Shoun, H.; Beppu, T.; Arima, K. Milk-clotting enzyme from microorganisms. Part XII. Physicochemical and immunochemical studies on similarities of the acid proteases Mucor pusillus rennin and Mucor miehei rennin (1979), Agric. Biol. Chem., 43, 209-215.
Organisms: Rhizomucor miehei, Rhizomucor pusillus
Molecular weight: 38500 Da (Mucor pusillus, SDS-PAGE) [Rhizomucor pusillus]; 42000 Da (Mucor miehei, SDS-PAGE) [Rhizomucor miehei]
Names used: Mucor miehei rennin [Rhizomucor miehei]; Mucor pusillus rennin [Rhizomucor pusillus]

Rickert, W.S.; McBride-Warren, P.A. Structural and functional determinants of Mucor miehei protease VI. Inactivation of the enzyme by diazoacetyl norleucine methyl esters, pepstatin and 1,2-epoxy-30(p-nitro-phenyoxy)propane (1977), Biochim. Biophys. Acta, 480, 262-274.
Organisms: Rhizomucor miehei
Inhibitors (-): 1,2-epoxy-3-(4-nitrophenoxy)propane; Diazoacetyl-DL-norleucine methyl ester (if added with 78fold molar excess of Cu2+); pepstatin

Takahshi, K.; Chang, W.J.; Arima, K. The structure and function of acid proteases. IV. Inactivation of the acid protease from Mucor pusillus by acid protease-specific inhibitors (1976), J. Biochem., 80, 61-67.
Organisms: Rhizomucor pusillus
Inhibitors (-): 1,2-epoxy-3-(4-nitrophenoxy)propane; Diazoacetyl-DL-norleucine methyl ester; pepstatin

Ledward, D.A.; Finch, A.; Rickert, W.S. Structural and functional determinants of Mucor miehei protease. V. Enthalpy changes upon thermal denaturation in solution of varying pH (1975), Biochim. Biophys. Acta, 379, 426-430.
Organisms: Rhizomucor miehei
Post-translational modification: glycoprotein
pH stability: 4-4.2 (highest thermal stability)

Rickert, W.S.; McBride-Warren, P.A. Structural and functional determinants of Mucor miehei protease. IV. Nitration and spectrophotometric titration of tyrosine residues (1974), Biochim. Biophys. Acta, 371, 368-378.
Organisms: Rhizomucor miehei
Inhibitors (-): Tetranitromethane

Rickert, W.S.; McBride-Warren, P.A. Structural and functional determinants of Mucor miehei protease. III. Isolation and composition of the carbohydrate moiety (1974), Biochim. Biophys. Acta, 336, 437-444.
Organisms: Rhizomucor miehei
Post-translational modification: glycoprotein (Mucor miehei: D-mannose, D-glucose, D-galactose, N-acetyl-D-glucosamine in the ratio 7:2:1:2)

Oka, T.; Ishino, K.; Tsuzuki, H.; Morihara, K.; Arima, K. Specificity of a Renninlike enzyme from Mucor pusillus (1973), Agric. Biol. Chem., 37, 1177-1184.
Organisms: Rhizomucor pusillus
Substrates and products: specificity against aromatic bulky or hydrophobic amino acid residues at both sides of the splitting point; Proteins + H2O -> Hydrolyzed proteins (involving aromatic residues)

Oka, T.; Morihara, K. Comparative specificity of microbial acid proteinases for synthetic peptides. II. Effect of secondary interaction (1973), Arch. Biochem. Biophys., 156, 552-559.
Organisms: Rhizomucor miehei
Substrates and products: specificity against aromatic bulky or hydrophobic amino acid residues at both sides of the splitting point; Peptides + H2O -> Hydrolyzed peptides; Proteins + H2O -> Hydrolyzed proteins (involving aromatic residues)

Oka, T.; Morihara, K. Comparative specificity of microbial acid proteinases for synthetic peptides. I. Primary specificity (1973), Arch. Biochem. Biophys., 156, 543-551.
Organisms: Rhizomucor miehei
Substrates and products: specificity against aromatic bulky or hydrophobic amino acid residues at both sides of the splitting point; Peptides + H2O -> Hydrolyzed peptides

Sanner, T.; Kovacs-Proszt, G. Kinetic studies on the aggregation of kappa-casein by Mucor pusillus protease (1973), Biochim. Biophys. Acta, 303, 68-76.
Organisms: Rhizomucor pusillus
Substrates and products: Kappa-casein + H2O -> Hydrolyzed kappa-casein; Proteins + H2O -> Hydrolyzed proteins (involving aromatic residues)
KM: casein: 0.01-0.02 mg/ml

Sternberg, M. Bond specificity, active site and milk clotting mechanism of the Mucor miehei protease (1972), Biochim. Biophys. Acta, 285, 383-392.
Organisms: Rhizomucor miehei
Substrates and products: Benzyloxycarbonyl-Gly-Phe-Phe + H2O -> ?; Benzyloxycarbonyl-Phe-Tyr + H2O -> ?; milk clotting activity; specificity against aromatic bulky or hydrophobic amino acid residues at both sides of the splitting point; Oxidized insulin B-chain + H2O -> Hydrolyzed oxidized B-chain of insulin (hydrolysis at: Phe1-Val2, Ala14-Leu15, Leu15-Tyr16, Tyr16-Leu17, Phe24-Phe25, Phe25-Tyr26, Tyr26-Thr27); Peptides + H2O -> Hydrolyzed peptides (carbobenzoxy-Phe-Met methyl ester containing the bond involved in milk clotting mechanism is not hydrolyzed unless it becomes part of a polypeptide with tails of carbobenzoxy-Phe-Met anchored on a polylysine chain); Proteins + H2O -> Hydrolyzed proteins (preferentially hydrolyzes peptide bonds having an aromatic amino acid as carboxyl donor); Proteins + H2O -> Hydrolyzed proteins (involving aromatic residues); Val-Tyr-Val + H2O -> ?
Inhibitors (-): 2,4-Dinitro-1-fluorobenzene; Diazoacetyl-glycyl ethyl ester (in presence of copper ions)

Arima, K.; Yu, J.; Iwasaki, S. Milk-clotting enzyme for Mucor pusillus var Lindt (1970), Methods Enzymol., 19, 446-459.
Organisms: Rhizomucor pusillus
Substrates and products: Benzyloxycarbonyl-Gly-Pro-L-Leu-Gly + H2O -> ?; Benzyloxycarbonyl-L-Glu-L-Tyr + H2O -> ?; Benzyloxycarbonyl-L-Phe-L-Leu + H2O -> ?; Benzyloxycarbonyl-L-Phe-L-Tyr + H2O -> ?; benzyloxycarbonyl-L-Tyr-L-Leu + H2O -> ?; Hemoglobin + H2O -> Hydrolyzed hemoglobin; Kappa-casein + H2O -> Hydrolyzed kappa-casein; L-Leu-Gly + H2O -> ?; L-Leu-Gly-Gly + H2O -> ?; milk clotting activity; Peptides + H2O -> Hydrolyzed peptides
Inhibitors (-): Iodine (complete inhibition at pH 6.7, little loss of activity at pH 3.0-5.0); not: PCMB, iodoacetamide, NEM
Molecular weight: 29000-32500 Da (Mucor pusillus, gel filtration, sedimentation and diffusion data)
pH optimum: 4 (hemoglobin); 4.5 (casein); 5.5 (milk coagulation)
pH stability: 5 (60°C, 10 min, highest stability)
Thermal stability: 38 °C (pH 3.0-6.0, 8 days, more than 90% of activity retained)
Oxidation stability: photooxidation, mediated by methylene blue, inactivates

Rickert, W.S. Structural and functional determinants of Mucor miehei protease. I. Modification of the NH 2 terminus and lysine residues by carbamylation (1972), Biochim. Biophys. Acta, 271, 93-101.
Organisms: Rhizomucor miehei
Inhibitors (-): KCNO

Takahshi, K.; Mizobe, F.; Chang, W.J. Inactivation of acid proteases from Rhizopus chinensis, Aspergillus saitoi and Mucor pusillus, and calf rennin by diazoactylnorleucine methyl ester (1972), J. Biochem., 71, 161-164.
Organisms: Rhizomucor pusillus
Inhibitors (-): Diazoacetyl-DL-norleucine methyl ester

Yu, J.; Tamura, G.; Arima, K. Milk-clotting enzyme from microorganisms. IX. Reaction of diazo-1-H-tetrazole on mucor-rennin (crystalline milk-clotting enzyme) (1971), Agric. Biol. Chem., 35, 1398-1401.
Organisms: Rhizomucor pusillus
Inhibitors (-): Diazo-H-tetrazole

Yu, J.; Tamura, G.; Arima, K. Milk-clotting enzyme from microorganisms. VIII. Active center of milk-clotting enzyme (mucor-rennin) isolated from Mucor pusillus (1971), Agric. Biol. Chem., 35, 1194-1199.
Organisms: Rhizomucor pusillus
Inhibitors (-): Iodine (at pH higher than 5.0)
Oxidation stability: photooxidation, mediated by methylene blue, inactivates

Ottesen, M.; Rickert, W. Acid protease of Mucor miehei (1970), Methods Enzymol., 19, 459-460.
Organisms: Rhizomucor miehei
Substrates and products: specificity against aromatic bulky or hydrophobic amino acid residues at both sides of the splitting point; Oxidized insulin B-chain + H2O -> Hydrolyzed oxidized B-chain of insulin (hydrolysis at: Phe1-Val2, Ala14-Leu15, Leu15-Tyr16, Tyr16-Leu17, Phe24-Phe25, Phe25-Tyr26, Tyr26-Thr27)
Source tissue: commercial preparation
Post-translational modification: glycoprotein (6% covalently bound carbohydrate (hexosamine and neutral hexoses))
pH optimum: 4 (hemoglobin); 4 (insulin B-chain)
pH stability: 3-6 (38°C, 8 days, more than 90% of the activity retained)
Stability: Urea, pH 6.0, 11 h stable

Voynick, I.M.; Fruton, J.S. The comparative specificity of acid proteinases (1971), Proc. Natl. Acad. Sci. USA, 68, 257-259.
Organisms: Rhizomucor miehei
Substrates and products: Peptides + H2O -> Hydrolyzed peptides

Arima, K.; Yu, J.; Iwasaki, S.; Tamura, G. Milk-clotting enzyme from microorganisms. V. Purification and crystallization of Mucor rennin from Mucor pusillus var Lindt (1968), Appl. Microbiol., 16, 1727-1733.
Organisms: Rhizomucor pusillus
Inhibitors (-): Ag+; Hg2+; KMnO4; Zn2+

Yu, J.; Tamura, G.; Arima, K. Milk-clotting enzyme from microorganisms. VI. Properties of crystalline milk-clotting enzyme (Mucor rennin) isolated from Mucor pusillus var. Lindt (1969), Biochim. Biophys. Acta, 171, 138-144.
Organisms: Rhizomucor pusillus
pH optimum: 4 (hemoglobin); 4.5 (casein)

Yu, J.; Liu, W.H.; Tamura, G.; Arima, K. Release of sialic acid from kappa casein by mucor-rennin (milk-clotting enzyme) of Mucor pusillus (1968), Agric. Biol. Chem., 32, 1482-1483.
Organisms: Rhizomucor pusillus
Substrates and products: Kappa-casein + H2O -> Hydrolyzed kappa-casein (product: para-casein + glycopeptide, release of sialic acid from kappa-casein)
Post-translational modification: glycoprotein

Yu, J.; Tamura, G.; Arima, K. The active site of Mucor-rennin and reaction of calcium ion on milk coagulation (1968), Agric. Biol. Chem., 32, 1048-1050.
Organisms: Rhizomucor pusillus
Inhibitors (-): Iodine
Thermal stability: 65 °C (15 min, 40% loss of activity)
Oxidation stability: photooxidation, mediated by methylene blue, inactivates

Somkuti, G.A.; Babel, F.J. Purification and properties of Mucor pusillus acid protease (1968), J. Bacteriol., 95, 1407-1414.
Organisms: Rhizomucor pusillus
Substrates and products: Kappa-casein + H2O -> Hydrolyzed kappa-casein; Proteins + H2O -> Hydrolyzed proteins (involving aromatic residues)
Inhibitors (-): Cd2+; Cu2+; Fe2+; Fe3+; Hg2+; Ni2+; Zn2+
KM: 0.357%
pH optimum: 3.8 (hemoglobin); 5.6 (casein)
Temperature optimum: 55 °C
pH stability: 3-6 (highest stability)

Fernandez Lahore, H.M.; Miranda, M.V.; Fraile, E.R.; Biscoglio de Jimenez Bonino, M.J.; Cascone, O. Partition behavior and purification of a Mucor bacilliformis acid protease in aqueous two-phase systems (1995), Process Biochem., 30, 615-621.
Organisms: Mucor bacilliformis
Purification: purification by direct extraction of a fermentation system

Baudys, M.; Foundling, S.; Pavlik, M.; Blundell, T.; Kostka, V. Protein chemical characterization of Mucor pusillus aspartic proteinase. Amino acid sequence homology with the other aspartic proteinases, disulfide bond arrangement and site of carbohydrate attachment (1988), FEBS Lett., 235, 271-274.
Organisms: Rhizomucor pusillus
Post-translational modification: glycoprotein (a sugar moiety composed of 2 GlcNAc residues and four neutral sugar residues are asparagine-linked to the chain)
Subunits: monomer (Mucor pusillus, a single polypeptide chain containing 361 amino acid residues, cross-linked by two disulfide bonds, amino acid sequence analysis)
Molecular weight: amino acid sequence of Mucor pusillus enzyme

Newman, M.; Watson, F.; Roychowdhury, P.; Jones, H.; Badasso, M.; Cleasby, A.; Wood, S.P.; Ticke, I.J.; Blundell, T.L. X-ray analyses of aspartic proteinases. V. Structure and refinement at 2.0 A resolution of the aspartic proteinase from Mucor pusillus (1993), J. Mol. Biol., 230, 260-283.
Organisms: Rhizomucor pusillus
Crystal structure: structure and refinement at 2.0 A resolution

Yang, J.; Quail, J.W. Structure of the Rhizomucor miehei aspartic proteinase complexed with the inhibitor pepstatin A at 2.7 ANG resolution (1999), Acta Crystallogr. Sect. D, D55, 625-630.
Organisms: Rhizomucor miehei
Inhibitors (-): pepstatin A
Crystal structure: small thin needle-like seed crystals of the native enzyme grown by the hanging-drop vapour-diffusion method, unit-cell dimensions a : 41.82 A, 51.21 A, c : 174.24 A, in complex with inhibitor pepstatin A, orthorhombic space group P2(1)2(1)2(1), isomorphous to native RMP crystals, unit-cell dimensions are a : 41.52 A, b : 50.82 A, c : 172.71 A
Names used: Aspartic proteinase; RMP

Quail, J.W.; Yang, J.; Schneider, P.; Jia, Z. Crystal structure of the Rhizomucor miehei aspartic proteinase (1998), Adv. Exp. Med. Biol., 436, 283-292.
Organisms: Rhizomucor miehei
Natural substrates and products: milk + H2O -> ? (high milk-clotting activity)
Substrates and products: casein + H2O -> ?
Inhibitors (-): pepstatin A
Post-translational modification: glycoprotein (most glycosylated enzyme among the aspartic proteinases)
Molecular weight: 38700 Da (gel filtration)
pH optimum: 4.7
Crystal structure: crystallizes in the orthorhombic space group P2(1)2(1)2(1), a : 41.86 A, b : 51.21 A, c : 174.24 A
Application: nutrition (used as a substitute for calf chymosin, making use of its milk-clotting activity)
Names used: Aspartic proteinase; RMP

Beldarrain, A.; Acosta, N.; Montesinos, R.; Mata, M.; Cremata, J. Characterization of Mucor pusillus rennin expressed in Pichia pastoris: enzymic, spectroscopic and calorimetric studies (2000), Biotechnol. Appl. Biochem., 31, 77-84.
Organisms: Rhizomucor pusillus
Natural substrates and products: milk + H2O -> ? (high milk-clotting activity)
Post-translational modification: glycoprotein
Subunits: monomer (1 * 44000, SDS-PAGE)
Molecular weight: 44000 Da (SDS-PAGE)
pH optimum: 5
pH range: 3-9 (more than 80% activity between pH 3.0 and pH 6.0)
Thermal stability: 20-50 °C
Cloning: aspartic proteinase gene expressed in Pichia pastoris
Application: nutrition (Mucor rennin can be used as a substituting enzyme for calf chymosin in the cheese industry)
Names used: MPR; rennin

Yang, J.; Teplyakov, A.; Quail, J.W. Crystal structure of the aspartic proteinase from Rhizomucor miehei at 2.15 ANG resolution (1997), J. Mol. Biol., 268, 449-459.
Organisms: Rhizomucor miehei
Crystal structure: hanging-drop method, orthorhombic space group P2(1)2(1)2(1), cell dimensions a : 41.86 A, b : 51.21 A, c : 174.24 A
Names used: Aspartic proteinase; RMP

Fernandez-Lahore, H.M.; Auday, R.M.; Fraile, E.R.; Biscoglio de Jimenez Bonino, M.; Pirpignani, L.; Machalinski, C.; Cascone, O. Purification and characterization of an acid proteinase from mesophilic Mucor sp. solid-state cultures (1999), J. Pept. Res., 53, 599-605.
Organisms: Mucor sp., Mucor sp. M-105
Natural substrates and products: milk + H2O -> ? (high milk-clotting activity) [Mucor sp., Mucor sp. M-105]
Substrates and products: casein + H2O -> fragments of casein [Mucor sp., Mucor sp. M-105]
Inhibitors (-): no effect with PMSF, p-chloromercuriphenylsulfonic acid or EDTA [Mucor sp.]; pepstatin A [Mucor sp.]
KM: Km for casein 0.371 g% [Mucor sp.]
Subunits: monomer (1 * 33500, SDS-PAGE) [Mucor sp.]
Molecular weight: 33000 Da (gel filtration) [Mucor sp.]; 33500 Da (1 * 33500, SDS-PAGE) [Mucor sp.]
pH optimum: 3-3.5 [Mucor sp.]
Temperature optimum: 30 °C (for milk-clotting activity) [Mucor sp.]; 35 °C (for proteolytic activity) [Mucor sp.]
pI: 4.21 (isoelectric focusing) [Mucor sp.]
Thermal stability: 40-60 °C (stable up to 40°C, 26% residual proteolytic activity at 50°C, 13% residual proteolytic activity at 60°C) [Mucor sp.]
Application: nutrition (wide industrial appplication as calf rennet substitutes in cheese manufacture) [Mucor sp.]
Names used: acid proteinase [Mucor sp.]

Murakami, K.; Takeuchi, K.; Beppu, T.; Horinouchi, S. Structure of asparagine-linked oligosaccharides of an aspartic proteinase from the zygomycete fungus Rhizomucor pusillus (1998), Microbiology, 144, 1369-1374.
Organisms: Rhizomucor pusillus
Protein: zygomycete fungus, previously called Mucor pusillus, strains IFO4578 and F27
Natural substrates and products: milk + H2O -> ? (high milk-clotting activity)
Substrates and products: enzyme is cleaved autocatalytically into 2 major glycopeptides under alkaline conditions
Post-translational modification: glycoprotein
Names used: Aspartic proteinase; MMP; R. pusillus pepsin

Badasso, M.O.; Dhanaraj, V.; Wood, S.P.; Cooper, J.B.; Blundell, T.L. Crystallization and X-ray analysis of the Y75N mutant of Mucor pusillus pepsin complexed with inhibitor (2004), Acta Crystallogr. Sect. D, 60, 770-772.
Organisms: Rhizomucor pusillus
Inhibitors (-): CP-113972 (i.e. (2R,3S)-isopropyl 3-[(L-prolyl-p-iodo-L-phenylalanyl-S-methyl-cysteinyl)amino-4]-2-hydroxybutanoate, human renin inhibitor)
Variants: Y75N (crystallization data)
Crystal structure: mutant Y75N in complex with human renin inhibitor CP-113972

Yegin, S.; Fernández-Lahore, M.; Guvenc, U.; Goksungur, Y. Production of extracellular aspartic protease in submerged fermentation with Mucor mucedo DSM 809 (2010), Afr. J. Biotechnol., 9, 6380-6386.
Organisms: Mucor mucedo, Mucor mucedo DSM 809
Substrates and products: azocasein + H2O -> ? [Mucor mucedo, Mucor mucedo DSM 809]
Localisation: extracellular [Mucor mucedo]
Names used: aspartic protease [Mucor mucedo]

Yegin, S.; Fernandez-Lahore, M.; Jose Gama Salgado, A.; Guvenc, U.; Goksungur, Y.; Tari, C. Aspartic proteinases from Mucor spp. in cheese manufacturing (2011), Appl. Microbiol. Biotechnol., 89, 949-960.
Organisms: Amylomyces rouxii, Aspergillus oryzae, Cryphonectria parasitica, Mucor bacilliformis, Mucor circinelloides, Mucor hiemalis, Mucor racemosus f. racemosus, Mucor renninus, Penicillium duponti, Rhizomucor miehei, Rhizomucor pusillus, Rhizopus arrhizus
Substrates and products: casein + H2O -> ? (low enzyme activity) [Rhizopus arrhizus, Penicillium duponti, Aspergillus oryzae, Cryphonectria parasitica, Rhizomucor miehei, Rhizomucor pusillus, Mucor bacilliformis, Mucor renninus, Amylomyces rouxii, Mucor hiemalis, Mucor circinelloides, Mucor racemosus f. racemosus]; Gelatin + H2O -> ? (low enzyme activity) [Rhizopus arrhizus, Penicillium duponti, Aspergillus oryzae, Cryphonectria parasitica, Rhizomucor miehei, Rhizomucor pusillus, Mucor bacilliformis, Mucor renninus, Amylomyces rouxii, Mucor hiemalis, Mucor circinelloides, Mucor racemosus f. racemosus]; soybean meal + H2O -> ? [Rhizopus arrhizus, Penicillium duponti, Aspergillus oryzae, Cryphonectria parasitica, Rhizomucor miehei, Rhizomucor pusillus, Mucor bacilliformis, Mucor renninus, Amylomyces rouxii, Mucor hiemalis, Mucor circinelloides, Mucor racemosus f. racemosus]; wheat bran + H2O -> ? [Rhizopus arrhizus, Penicillium duponti, Aspergillus oryzae, Cryphonectria parasitica, Rhizomucor miehei, Rhizomucor pusillus, Mucor bacilliformis, Mucor renninus, Amylomyces rouxii, Mucor hiemalis, Mucor circinelloides, Mucor racemosus f. racemosus]
Inhibitors (-): pepstatin A [Amylomyces rouxii, Aspergillus oryzae, Cryphonectria parasitica, Mucor bacilliformis, Mucor circinelloides, Mucor hiemalis, Mucor racemosus f. racemosus, Mucor renninus, Penicillium duponti, Rhizomucor miehei, Rhizomucor pusillus, Rhizopus arrhizus]
Subunits: x * 47000 [Aspergillus oryzae]; x * 38500, SDS-PAGE [Rhizomucor pusillus]; x * 34000 [Rhizopus arrhizus]; x * 33000 [Mucor circinelloides]; x * 41000 [Penicillium duponti]; x * 35000 [Mucor renninus]; x * 16000 [Amylomyces rouxii]; x * 20000-43000 [Rhizomucor miehei]; x * 32000-35000 [Mucor bacilliformis]; x * 34000-39000 [Cryphonectria parasitica]
Molecular weight: 16000 Da (x * 16000) [Amylomyces rouxii]; 33000 Da (x * 33000) [Mucor circinelloides]; 34000 Da (x * 34000) [Rhizopus arrhizus]; 35000 Da (x * 35000) [Mucor renninus]; 38500 Da (x * 38500, SDS-PAGE) [Rhizomucor pusillus]; 41000 Da (x * 41000) [Penicillium duponti]; 47000 Da (x * 47000) [Aspergillus oryzae]
pH optimum: 2.5 [Penicillium duponti]; 3 [Mucor racemosus f. racemosus]; 3-3.5 [Mucor bacilliformis, Mucor hiemalis, Mucor circinelloides]; 3.2 [Aspergillus oryzae]; 3.5 [Mucor renninus]; 4 [Amylomyces rouxii]; 4.5 [Cryphonectria parasitica]; 5.5 [Rhizopus arrhizus]; 5.6 [Rhizomucor miehei, Rhizomucor pusillus]
Temperature optimum: 45 °C [Mucor bacilliformis]; 50 °C [Amylomyces rouxii]; 55 °C [Penicillium duponti, Aspergillus oryzae, Rhizomucor pusillus]; 58-62 °C [Rhizomucor miehei]; 60 °C [Rhizopus arrhizus]
pI: 3.9 (isoelectric focusing) [Penicillium duponti, Rhizomucor pusillus]; 4.1 (isoelectric focusing) [Rhizomucor miehei]; 4.2 (isoelectric focusing) [Mucor circinelloides]; 5.1 (isoelectric focusing) [Mucor renninus]; 5.2 (isoelectric focusing) [Mucor bacilliformis]; 5.5 (isoelectric focusing) [Cryphonectria parasitica]
Names used: acid proteinase [Rhizopus arrhizus, Penicillium duponti, Aspergillus oryzae, Cryphonectria parasitica, Rhizomucor miehei, Rhizomucor pusillus, Mucor bacilliformis, Mucor renninus, Amylomyces rouxii, Mucor hiemalis, Mucor circinelloides, Mucor racemosus f. racemosus]; Aspartic proteinase [Rhizopus arrhizus, Penicillium duponti, Aspergillus oryzae, Cryphonectria parasitica, Rhizomucor miehei, Rhizomucor pusillus, Mucor bacilliformis, Mucor renninus, Amylomyces rouxii, Mucor hiemalis, Mucor circinelloides, Mucor racemosus f. racemosus]; aspartyl proteinase [Rhizopus arrhizus, Penicillium duponti, Aspergillus oryzae, Cryphonectria parasitica, Rhizomucor miehei, Rhizomucor pusillus, Mucor bacilliformis, Mucor renninus, Amylomyces rouxii, Mucor hiemalis, Mucor circinelloides, Mucor racemosus f. racemosus]

da Silva, R.R.; Souto, T.B.; de Oliveira, T.B.; de Oliveira, L.C.; Karcher, D.; Juliano, M.A.; Juliano, L.; de Oliveira, A.H.; Rodrigues, A.; Rosa, J.C.; Cabral, H. Evaluation of the catalytic specificity, biochemical properties, and milk clotting abilities of an aspartic peptidase from Rhizomucor miehei (2016), J. Ind. Microbiol. Biotechnol., 43, 1059-1069 .
Organisms: Rhizomucor miehei
Substrates and products: 2-aminobenzoyl-KLRMSKQ-N1-(2,4-dinitrophenyl)ethane-1,2-diamine + H2O -> 2-aminobenzoyl-KLR + MSKQ-N1-(2,4-dinitrophenyl)ethane-1,2-diamine; 2-aminobenzoyl-KLRSKKQ-N1-(2,4-dinitrophenyl)ethane-1,2-diamine + H2O -> 2-aminobenzoyl-KLR + SKKQ-N1-(2,4-dinitrophenyl)ethane-1,2-diamine; 2-aminobenzoyl-KLRSSKQ-N1-(2,4-dinitrophenyl)ethane-1,2-diamine + H2O -> 2-aminobenzoyl-KLR + SSKQ-N1-(2,4-dinitrophenyl)ethane-1,2-diamine; 2-aminobenzoyl-KLRSSMQ-N1-(2,4-dinitrophenyl)ethane-1,2-diamine + H2O -> 2-aminobenzoyl-KLR + SSMQ-N1-(2,4-dinitrophenyl)ethane-1,2-diamine; 2-aminobenzoyl-KLRSWKQ-N1-(2,4-dinitrophenyl)ethane-1,2-diamine + H2O -> 2-aminobenzoyl-KLR + SWKQ-N1-(2,4-dinitrophenyl)ethane-1,2-diamine; 2-aminobenzoyl-KLRWSKQ-N1-(2,4-dinitrophenyl)ethane-1,2-diamine + H2O -> 2-aminobenzoyl-KLR + WSKQ-N1-(2,4-dinitrophenyl)ethane-1,2-diamine; 2-aminobenzoyl-LSFMAIQ-N1-(2,4-dinitrophenyl)ethane-1,2-diamine + H2O -> 2-aminobenzoyl-LSF + MAIQ-N1-(2,4-dinitrophenyl)ethane-1,2-diamine (substrate derived from peptide sequence of kappa-casein); enzyme shows a preference for aromatic, basic, and nonpolar amino acids, particularly methionine, with specific cleavage of the peptide bond between phenylalanine and methionine
Metals and ions: Al3+ (5 mM, 16% residual activity); Ca2+ (5 mM, 44% residual activity); Co2+ (5 mM, 36% residual activity); Cu2+ (5 mM, 0.3% residual activity); Mn2+ (5 mM, 36% residual activity)
Inhibitors (-): dithiothreitol (100 mM, 50% residual activity); pepstatin A (0.2 mM, 40% residual activity); SDS (0.02%, 50% residual activity); Triton X-100 (0.2%, 60% residual activity)
KM: 0.000036 mM for 2-aminobenzoyl-LSFMAIQ-N1-(2,4-dinitrophenyl)ethane-1,2-diamine (pH 6.5, 45°C); 0.000045 mM for 2-aminobenzoyl-KLRSSMQ-N1-(2,4-dinitrophenyl)ethane-1,2-diamine (pH 6.5, 45°C); 0.00011 mM for 2-aminobenzoyl-KLRSWKQ-N1-(2,4-dinitrophenyl)ethane-1,2-diamine (pH 6.5, 45°C); 0.00015 mM for 2-aminobenzoyl-KLRWSKQ-N1-(2,4-dinitrophenyl)ethane-1,2-diamine (pH 6.5, 45°C); 0.0004 mM for 2-aminobenzoyl-KLRMSKQ-N1-(2,4-dinitrophenyl)ethane-1,2-diamine (pH 6.5, 45°C); 0.0005 mM for 2-aminobenzoyl-KLRSSKQ-N1-(2,4-dinitrophenyl)ethane-1,2-diamine (pH 6.5, 45°C); 0.00085 mM for 2-aminobenzoyl-KLRSKKQ-N1-(2,4-dinitrophenyl)ethane-1,2-diamine (pH 6.5, 45°C)
kcat: 0.045 s-1 for 2-aminobenzoyl-KLRSSMQ-N1-(2,4-dinitrophenyl)ethane-1,2-diamine (pH 6.5, 45°C); 0.12 s-1 for 2-aminobenzoyl-KLRSWKQ-N1-(2,4-dinitrophenyl)ethane-1,2-diamine (pH 6.5, 45°C); 0.15 s-1 for 2-aminobenzoyl-KLRWSKQ-N1-(2,4-dinitrophenyl)ethane-1,2-diamine (pH 6.5, 45°C); 0.35 s-1 for 2-aminobenzoyl-KLRSSKQ-N1-(2,4-dinitrophenyl)ethane-1,2-diamine (pH 6.5, 45°C); 0.5 s-1 for 2-aminobenzoyl-KLRMSKQ-N1-(2,4-dinitrophenyl)ethane-1,2-diamine (pH 6.5, 45°C); 1.1 s-1 for 2-aminobenzoyl-KLRSKKQ-N1-(2,4-dinitrophenyl)ethane-1,2-diamine (pH 6.5, 45°C)
kcat/KM: 700 mM-1 s-1 for 2-aminobenzoyl-KLRSSKQ-N1-(2,4-dinitrophenyl)ethane-1,2-diamine (pH 6.5, 45°C); 1000 mM-1 s-1 for 2-aminobenzoyl-KLRWSKQ-N1-(2,4-dinitrophenyl)ethane-1,2-diamine (pH 6.5, 45°C); 1000 mM-1 s-1 for 2-aminobenzoyl-KLRSSMQ-N1-(2,4-dinitrophenyl)ethane-1,2-diamine (pH 6.5, 45°C); 1091 mM-1 s-1 for 2-aminobenzoyl-KLRSWKQ-N1-(2,4-dinitrophenyl)ethane-1,2-diamine (pH 6.5, 45°C); 1250 mM-1 s-1 for 2-aminobenzoyl-KLRMSKQ-N1-(2,4-dinitrophenyl)ethane-1,2-diamine (pH 6.5, 45°C); 1294 mM-1 s-1 for 2-aminobenzoyl-KLRSKKQ-N1-(2,4-dinitrophenyl)ethane-1,2-diamine (pH 6.5, 45°C); 4722 mM-1 s-1 for 2-aminobenzoyl-LSFMAIQ-N1-(2,4-dinitrophenyl)ethane-1,2-diamine (pH 6.5, 45°C)
Specific activity: 1057 µmol/min/mg (pH 6.5, 45°C)
Subunits: x * 37000, SDS-PAGE
pH optimum: 5.5
pH range: 5 (80% of maximum activity)
Temperature optimum: 55 °C
Temperature range: 60 °C (90% of maximum activity); 65 °C (80% of maximum activity)
pH stability: 3-5
Thermal stability: 45 °C (stable a up to, for 60 min)